EC 2.1.1.281: phenylpyruvate C(3)-methyltransferase

Reaction catalysed:
- 3-phenylpyruvate + S-adenosyl-L-methionine = (3S)-2-oxo-3-phenylbutanoate + S-adenosyl-L-homocysteine + H(+)
Other names: phenylpyruvate Cbeta-methyltransferase; phenylpyruvate methyltransferase
Comments:
- The enzyme from the bacterium Streptomyces hygroscopicus NRRL3085 is involved in synthesis of the nonproteinogenic amino acid (2S,3S)-beta-methyl-phenylalanine, a building block of the antibiotic mannopeptimycin.
Class: Transferases (EC 2.-.-.-) > Transferring one-carbon groups (EC 2.1.-.-) > Methyltransferases (EC 2.1.1.-)
Rhea reactions: 3-phenylpyruvate + S-adenosyl-L-methionine = (3S)-2-oxo-3-phenylbutanoate + S-adenosyl-L-homocysteine + H(+) (RHEA:36623)
Pathways recorded on its proteins:
- Antibiotic biosynthesis (1)

Swiss-Prot proteins (1 in 1 organisms):
- Streptomyces hygroscopicus: mppJ (Q643C8)
